MNXR206631: reaction in the MetaNetX namespace

Reaction: 3(S)-hydroxy-tetracosa-9,12,15,18,21-all-cis-pentaenoyl-CoA + NADP(+) = H(+) + NADPH + 3-oxo-(6Z,9Z,12Z,15Z,18Z)-tetracosapentaenoyl-CoA
Mass and charge balanced.

The same reaction in each source database:
- VMH RE3125C: h + Nicotinamide adenine dinucleotide phosphate - reduced + 3-oxo-all-cis-6,9,12,15,18-tetracosapentaenoyl-CoA => Nicotinamide adenine dinucleotide phosphate + 3(S)-hydroxy-tetracosa-9,12,15,18,21-all-cis-pentaenoyl-CoA
- VMH RE3125R: h + Nicotinamide adenine dinucleotide phosphate - reduced + 3-oxo-all-cis-6,9,12,15,18-tetracosapentaenoyl-CoA => Nicotinamide adenine dinucleotide phosphate + 3(S)-hydroxy-tetracosa-9,12,15,18,21-all-cis-pentaenoyl-CoA
